Curated chemical-gene interactions, Comparative Toxicogenomics Database
Organism: Sus scrofa

The compound results in increased activity of protein:
- RYR1 (PMID 17641978)

Compound: Thymol (MeSH D013943)
